# Isopenicillin N <=> Penicillin N
KEGG reaction R04147

Equation
Isopenicillin N <=> Penicillin N

Compounds
Isopenicillin N (C05557, C14H21N3O6S)
Penicillin N (C06564, C14H21N3O6S)

Substrate-product pairs
Isopenicillin N / Penicillin N (RC00302)

Pathways
Penicillin and cephalosporin biosynthesis (map00311)
Metabolic pathways (map01100)
Biosynthesis of secondary metabolites (map01110)

Modules
Cephamycin C biosynthesis, aminoadipate + cycteine + valine => cephamycin C (M00673)

Enzymes
isopenicillin-N epimerase (EC 5.1.1.17)

Orthologs
isopenicillin-N epimerase (cefD, K04127)

Cross-references
RHEA: 20036
